Pathway figure: Influence of Postharvest Temperatures on Carotenoid Biosynthesis and Phytochemicals in Mature Green Chili (Capsicum annuum L.)
Paper: Influence of Postharvest Temperatures on Carotenoid Biosynthesis and Phytochemicals in Mature Green Chili (Capsicum annuum L.). Wissanee Pola, et al. Antioxidants (Basel). 2020 Mar;9(3):203. PMC7139383, F1
Possible Homo sapiens genes, matched automatically to the figure's text: CCS

Caption: The carotenoid biosynthetic pathway and the key carotenoid biosynthesis-related genes, namely, phytoene synthase (Psy), lycopene-β-cyclase (Lcyb), β-carotene hydroxylase (CrtZ), and capsanthin/capsorubin synthase (Ccs), during ripening of Capsicum fruit.
